MNXR174333: poly(ADP-ribose) glycohydrolase

Reaction: ADP-beta-D-ribose (MNXM1104545) + Oligo-ADP-Rib (MNXM588463) = a poly(ADP-D-ribose) (MNXM739389) + H2O (WATER)
Not balanced or not checked.
EC numbers: 3.2.1.143 (poly(ADP-ribose) glycohydrolase)

The same reaction in each source database:
- ModelSEED rxn17924 (poly(ADP-ribose) glycohydrolase; 3.2.1.143-RXN.c): H2O + Poly-ADP-Riboses = ADPribose + Oligo-ADP-Rib
